Regulon: Rex regulon
Species: Acidothermus cellulolyticus 11B
Database: RegPrecise 3
Biological process: Energy metabolism
Effector: NADH
Regulator family: Rex
Regulator locus tag: Acel_0239
Regulog: Rex - Actinomycetales
Regulator type: Transcription factor
Regulation mode: repressor
Size: 21 genes in 3 operons
Method: comparative genomics reconstruction; positions are relative to the first gene's start codon

Regulated operons:
- whiB. Site: TCGTGAAACTATTCACAA at -158 (score 5.7). Genes: whiB (Acel_0560): WhiB-family transcriptional regulator involved in differentiation and sporulation.
- COG0644-nuoA-nuoB-nuoCD-nuoCD-nuoE-nuoF-nuoG-nuoH-nuoI-nuoJ-nuoK-nuoL-nuoM-nuoN. Site: TCGTGAAGAATTTCACAA at -61 (score 5.8). Genes: COG0644 (Acel_0266): putative NAD-dependent reductase, COG0644; nuoA (Acel_0267): NADH ubiquinone oxidoreductase chain A (EC 1.6.5.3); nuoB (Acel_0268): NADH-ubiquinone oxidoreductase chain B (EC 1.6.5.3); nuoCD (Acel_0269): NADH-ubiquinone oxidoreductase chain C, chainD (EC 1.6.5.3); nuoCD (Acel_0270): NADH-ubiquinone oxidoreductase chain C, chainD (EC 1.6.5.3); nuoE (Acel_0271): NADH-ubiquinone oxidoreductase chain E (EC 1.6.5.3); nuoF (Acel_0272): NADH-ubiquinone oxidoreductase chain F (EC 1.6.5.3); nuoG (Acel_0273): NADH-ubiquinone oxidoreductase chain G (EC 1.6.5.3); nuoH (Acel_0274): NADH-ubiquinone oxidoreductase chain H (EC 1.6.5.3); nuoI (Acel_0275): NADH-quinone oxidoreductase, chain I; nuoJ (Acel_0276): NADH-ubiquinone oxidoreductase chain J (EC 1.6.5.3); nuoK (Acel_0277): NADH-ubiquinone oxidoreductase chain K (EC 1.6.5.3); nuoL (Acel_0278): NADH-ubiquinone oxidoreductase chain L (EC 1.6.5.3); nuoM (Acel_0279): NADH-ubiquinone oxidoreductase chain M (EC 1.6.5.3); nuoN (Acel_0280): NADH-ubiquinone oxidoreductase chain N (EC 1.6.5.3).
- rex-hemA-hemC-hemD-hemB. Site: TTGTGCGTGCGTTCACAA at -59 (score 5.3). Genes: rex (Acel_0239): Redox-sensitive transcriptional regulator Rex; hemA (Acel_0238): Glutamyl-tRNA reductase (EC 1.2.1.70); hemC (Acel_0237): Porphobilinogen deaminase (EC 2.5.1.61); hemD (Acel_0236): Uroporphyrinogen-III methyltransferase (EC 2.1.1.107) / Uroporphyrinogen-III synthase (EC 4.2.1.75); hemB (Acel_0235): Porphobilinogen synthase (EC 4.2.1.24).
